A drug

## Properties
* Formula: C19H26O9P. Na
* Exact mass: 452.1212
* Mol weight: 452.37

## Efficacy
* Antineoplastic

## Targets
* PPP2C
* PPP4C
* TOP2

## Pathways of the targets
* PI3K-Akt signaling pathway (hsa04151)
* Hippo signaling pathway (hsa04390)

The drug described above: Fostriecin sodium (USAN)
KEGG drug D04262

## Classification
* Target-based classification of drugs > Enzymes > Hydrolases (EC3) > Phosphatases > PPP2C
* Target-based classification of drugs > Enzymes > Hydrolases (EC3) > Phosphatases > PPP4C
* Target-based classification of drugs > Enzymes > Isomerases (EC5) > DNA topoisomerase > TOP2

## Cross-references
* CAS: 87860-39-7
* PubChem: 47206201
* LigandBox: D04262
